Alternate Carbon and Nitrogen source, Amines and Polyamines Metabolism in Streptomyces albus J1074
Subsystem of Salb-GEM, a genome-scale metabolic model of Streptomyces albus J1074. It holds 1 reaction and 6 genes.
The model file names no subsystems; reactions are grouped by the subsystem or pathway that their identifiers have in BiGG, VMH, KEGG or MetaCyc, so a group may be only a fragment of its pathway.

- Betaine aldehyde + H2O + Nicotinamide adenine dinucleotide phosphate -> Glycine betaine + 2 H+ + Nicotinamide adenine dinucleotide phosphate - reduced in the cytoplasm. betaine-aldehyde dehydrogenase (EC 1.2.1.8), encoded by XNR_0363 or XNR_1178 or XNR_1185 or XNR_3881 or XNR_4007 or XNR_5220. Included by getModelFromHomology